An enzyme

Reaction:
- ATP + adenosine = ADP + AMP

Reactions in KEGG:
- ATP + Adenosine <=> ADP + AMP (R00185)

Substrates:
- ATP; adenosine

Products:
- ADP; AMP

Pathways:
- Purine metabolism (map00230)
- Metabolic pathways (map01100)

The enzyme described above: adenosine kinase
EC 2.7.1.20
Class: Transferases > Transferring phosphorus-containing groups > Phosphotransferases with an alcohol group as acceptor
Systematic name: ATP:adenosine 5'-phosphotransferase
Also called: adenosine kinase (phosphorylating)

Comment:
- 2-Aminoadenosine can also act as acceptor.

Orthologs:
- adenosine kinase (ADK, adoK, K00856): human ADK; budding yeast ADO1; Arabidopsis ADK1, ADK2

History:
- EC 2.7.1.20 created 1961

References:
- Lindberg B et al. Some properties of partially purified mammalian adenosine kinase. J Biol Chem 242:350-6 (1967) PMID:4290214
- CAPUTTO R. The enzymatic synthesis of adenylic acid; adenosinekinase. J Biol Chem 189:801-14 (1951) PMID:14832298
- KORNBERG A and PRICER WE Jr. Enzymatic phosphorylation of adenosine and 2,6-diaminopurine riboside. J Biol Chem 193:481-95 (1951) PMID:14907737
